alpha-D-GalNAc-(1->3)-alpha-D-GalNAc-di-trans,octa-cis-undecaprenyl diphosphate + UDP-alpha-D-galactose = beta-D-Gal-(1->3)-alpha-D-GalNAc-(1->3)-alpha-D-GalNAc-di-trans,octa-cis-undecaprenyl diphosphate + UDP + H(+)
Rhea reaction RHEA:36763

Left side:
- alpha-D-GalNAc-(1->3)-alpha-D-GalNAc-di-trans,octa-cis-undecaprenyl diphosphate [α-D-GalNAc-(1→3)-α-D-GalNAc-diphospho-ditrans,octacis-undecaprenol(2−)]: CHEBI:73987; formula C71H116N2O17P2, charge -2; SMILES CC(=O)N[C@H]1[C@@H](O[C@H]2[C@@H](O)[C@@H](CO)O[C@H](OP(=O)([O-])OP(=O)([O-])OC/C=C(/C)CC/C=C(/C)CC/C=C(/C)CC/C=C(/C)CC/C=C(/C)CC/C=C(/C)CC/C=C(/C)CC/C=C(/C)CC/C=C(\C)CC/C=C(\C)CCC=C(C)C)[C@@H]2NC(C)=O)O[C@H](CO)[C@H](O)[C@@H]1O
- UDP-alpha-D-galactose [UDP-α-D-galactose(2−)]: CHEBI:66914; formula C15H22N2O17P2, charge -2; SMILES O=c1ccn([C@@H]2O[C@H](COP(=O)([O-])OP(=O)([O-])O[C@H]3O[C@H](CO)[C@H](O)[C@H](O)[C@H]3O)[C@@H](O)[C@H]2O)c(=O)[nH]1
Right side:
- beta-D-Gal-(1->3)-alpha-D-GalNAc-(1->3)-alpha-D-GalNAc-di-trans,octa-cis-undecaprenyl diphosphate [β-D-Gal-(1→3)-α-D-GalNAc-(1→3)-α-D-GalNAc-diphospho-ditrans,octacis-undecaprenol(2−)]: CHEBI:73988; formula C77H126N2O22P2, charge -2; SMILES CC(=O)N[C@H]1[C@@H](O[C@H]2[C@@H](O)[C@@H](CO)O[C@H](OP(=O)([O-])OP(=O)([O-])OC/C=C(/C)CC/C=C(/C)CC/C=C(/C)CC/C=C(/C)CC/C=C(/C)CC/C=C(/C)CC/C=C(/C)CC/C=C(/C)CC/C=C(\C)CC/C=C(\C)CCC=C(C)C)[C@@H]2NC(C)=O)O[C@H](CO)[C@H](O)[C@@H]1O[C@@H]1O[C@H](CO)[C@H](O)[C@H](O)[C@H]1O
- UDP [UDP(3−)]: CHEBI:58223; formula C9H11N2O12P2, charge -3; SMILES O=c1ccn([C@@H]2O[C@H](COP(=O)([O-])OP(=O)([O-])[O-])[C@@H](O)[C@H]2O)c(=O)[nH]1
- H(+) [hydron]: CHEBI:15378; formula H, charge 1; SMILES [H+]
Reaction SMILES (left to right): CC(=O)N[C@H]1[C@@H](O[C@H]2[C@@H](O)[C@@H](CO)O[C@H](OP(=O)([O-])OP(=O)([O-])OC/C=C(/C)CC/C=C(/C)CC/C=C(/C)CC/C=C(/C)CC/C=C(/C)CC/C=C(/C)CC/C=C(/C)CC/C=C(/C)CC/C=C(\C)CC/C=C(\C)CCC=C(C)C)[C@@H]2NC(C)=O)O[C@H](CO)[C@H](O)[C@@H]1O.O=C1C=CN([C@@H]2O[C@H](COP(=O)([O-])OP(=O)([O-])O[C@H]3O[C@H](CO)[C@H](O)[C@H](O)[C@H]3O)[C@@H](O)[C@H]2O)C(=O)N1>>CC(=O)N[C@H]1[C@@H](O[C@H]2[C@@H](O)[C@@H](CO)O[C@H](OP(=O)([O-])OP(=O)([O-])OC/C=C(/C)CC/C=C(/C)CC/C=C(/C)CC/C=C(/C)CC/C=C(/C)CC/C=C(/C)CC/C=C(/C)CC/C=C(/C)CC/C=C(\C)CC/C=C(\C)CCC=C(C)C)[C@@H]2NC(C)=O)O[C@H](CO)[C@H](O)[C@@H]1O[C@@H]1O[C@H](CO)[C@H](O)[C@H](O)[C@H]1O.O=C1C=CN([C@@H]2O[C@H](COP(=O)([O-])OP(=O)([O-])[O-])[C@@H](O)[C@H]2O)C(=O)N1.[H+]
Status: approved, chemically balanced.
Gene Ontology function: GO:0016263 N-acetylgalactosaminide beta-1,3-galactosyltransferase activity
Cross-references: MetaCyc RXN-14561; KEGG R10436
Specific form of: an N-acetyl-alpha-D-galactosaminyl derivative + UDP-alpha-D-galactose = a beta-D-galactosyl-(1->3)-N-acetyl-alpha-D-galactosaminyl derivative + UDP + H(+) (RHEA:15621)

Enzymes curated in Swiss-Prot (1 proteins, 1 organisms):
- Escherichia coli: wbnJ, O-antigen biosynthesis glycosyltransferase WbnJ (Q4KXC9; experimental; PMID:15713070, PMID:20418877)

Literature: PMID:20418877
